MNXR170468: reaction in the MetaNetX namespace

Reaction: tetradecanoyl-CoA (MNXM1104283) + all-trans-retinol (MNXM1363773) = CoA (MNXM727276) + all-trans-retinyl tetradecanoate (MNXM745605)
Mass and charge balanced.

The same reaction in each source database:
- Rhea 55284: all-trans-retinol + tetradecanoyl-CoA = all-trans-retinyl tetradecanoate + CoA
